EC 3.5.4.26: diaminohydroxyphosphoribosylaminopyrimidine deaminase (BRENDA)
Synonyms: RibD, Riboflavin-specific deaminase
BRENDA pathways: flavin biosynthesis
KEGG pathways: Biosynthesis of secondary metabolites; Riboflavin metabolism
MetaCyc pathways: flavin biosynthesis I (bacteria and plants); flavin biosynthesis II (archaea); flavin biosynthesis III (fungi); toxoflavin biosynthesis

Protein in Acinetobacter baumannii: ribD (D0CB74) [Dawson 2013]
Natural substrates and products in Acinetobacter baumannii: 2,5-diamino-6-hydroxy-4-(5-phospho-D-ribosylamino)pyrimidine + H2O -> 5-amino-6-(5-phospho-D-ribosylamino)uracil + NH3 [Dawson 2013]
Metals and ions in Acinetobacter baumannii: Zn2+ (contains zinc) [Dawson 2013]
Subunits in Acinetobacter baumannii: homodimer (2 * 40000, SDS-PAGE) [Dawson 2013]; homodimer (2 * 42038, calculated from amino acid sequence) [Dawson 2013]; homodimer (2 * 42441, MALDI-TOF mass spectrometry) [Dawson 2013]
Molecular weight in Acinetobacter baumannii: 40000 Da (2 * 40000, SDS-PAGE) [Dawson 2013]; 42038 Da (2 * 42038, calculated from amino acid sequence) [Dawson 2013]; 42441 Da (2 * 42441, MALDI-TOF mass spectrometry) [Dawson 2013]; 58000 Da (gel filtration) [Dawson 2013]
Crystal structure in Acinetobacter baumannii: sitting drop vapor diffusion method, using 0.2 M ammonium sulfate, 0.125 M sodium cacodylate pH 5, 30% (w/v) polyethylene glycol 8000 [Dawson 2013]
Cloning in Acinetobacter baumannii: expressed in Escherichia coli BL21(DE3) cells [Dawson 2013]
Purification in Acinetobacter baumannii: nickel-charged HisTrap column chromatography and Superdex 200 gel filtration [Dawson 2013]
Names used in Acinetobacter baumannii: RibD (bifunctional enzyme with diaminohydroxyphosphoribosylaminopyrimidine deaminase and 5-amino-6-(5-phosphoribosylamino)uracil reductase activities) [Dawson 2013]

Protein in Escherichia coli: ribD (P25539) [Richter 1997]; studied in [Burrows 1978]
Natural substrates and products in Escherichia coli: 2,5-diamino-6-hydroxy-4-(5-phosphoribosylamino)-pyrimidine + H2O -> 5-amino-6-(5-phosphoribosylamino)uracil + NH3 [Richter 1997, Burrows 1978]
Activators (+) in Escherichia coli: EDTA [Burrows 1978]
Subunits in Escherichia coli: deaminase and reductase activity [Richter 1997]
Molecular weight in Escherichia coli: 40000 Da (calculation from sequence of cDNA) [Richter 1997]; 80000 Da (gel filtration) [Burrows 1978]
pH optimum in Escherichia coli: 8 (assay at pH 8) [Richter 1997]; 9.1 [Burrows 1978]
Temperature optimum in Escherichia coli: 37 °C (assay at 37°C) [Richter 1997]
Storage in Escherichia coli: -6°C, 50 mM Tris-HCl buffer, pH 8, at least one month [Burrows 1978]
Cloning in Escherichia coli: expression in Escherichia coli [Richter 1997]

Protein in Bacillus subtilis: ribD (P17618) [Richter 1997]
Natural substrates and products in Bacillus subtilis: 2,5-diamino-6-hydroxy-4-(5-phosphoribosylamino)-pyrimidine + H2O -> 5-amino-6-(5-phosphoribosylamino)uracil + NH3 [Richter 1997]
Subunits in Bacillus subtilis: deaminase and reductase activity [Richter 1997]
Molecular weight in Bacillus subtilis: 40000 Da (calculation from sequence of cDNA) [Richter 1997]
pH optimum in Bacillus subtilis: 8 (assay at pH 8) [Richter 1997]
Temperature optimum in Bacillus subtilis: 37 °C (assay at 37°C) [Richter 1997]
Cloning in Bacillus subtilis: expression in Escherichia coli [Richter 1997]

Protein in Acinetobacter baumannii ATCC 19606: ribD (D0CB74) [Dawson 2013]
Natural substrates and products in Acinetobacter baumannii ATCC 19606: 2,5-diamino-6-hydroxy-4-(5-phospho-D-ribosylamino)pyrimidine + H2O -> 5-amino-6-(5-phospho-D-ribosylamino)uracil + NH3 [Dawson 2013]

Natural substrates and products in Escherichia coli B / ATCC 11303: 2,5-diamino-6-hydroxy-4-(5-phosphoribosylamino)-pyrimidine + H2O -> 5-amino-6-(5-phosphoribosylamino)uracil + NH3 [Burrows 1978]

References:
[Richter 1997] Richter, G.; Fischer, M.; Krieger, C.; Eberhardt, S.; Luttgen, H.; Gerstenschläger, I.; Bacher, A. Biosynthesis of riboflavin: characterization of the bifunctional deaminase-reductase of Escherichia coli and Bacillus subtilis (1997), J. Bacteriol., 179, 2022-2028.
[Burrows 1978] Burrows, R.B.; Brown, G.M. Presence in Escherichia coli of a deaminase and a reductase involved in biosynthesis of riboflavin (1978), J. Bacteriol., 136, 657-667.
[Dawson 2013] Dawson, A.; Trumper, P.; Chrysostomou, G.; Hunter, W.N. Structure of diaminohydroxyphosphoribosylaminopyrimidine deaminase/5-amino-6-(5-phosphoribosylamino)uracil reductase from Acinetobacter baumannii (2013), Acta Crystallogr. Sect. F, 69, 611-617.